Operon: yqgC to sodA operon
Species: Bacillus subtilis 168
Database: SubtiWiki

Genes in order:
1. yqgC (BSU_25030): unknown
2. sodA (BSU_25020): superoxide dismutase
